NAc-Sar-Gly-Val-(d-allo-Ile)-Thr-Nva-Ile-Arg-ProNEt
Mus musculus, Comparative Toxicogenomics Database, MeSH C500617

Effects on cell and tissue processes:
- CD36 affects the reaction [Cyclophosphamide promotes the reaction [NAc-Sar-Gly-Val-(d-allo-Ile)-Thr-Nva-Ile-Arg-ProNEt results in increased apoptotic process]], in Endothelial Cells (PMID 16166447)
- CD36 affects the reaction [NAc-Sar-Gly-Val-(d-allo-Ile)-Thr-Nva-Ile-Arg-ProNEt results in increased apoptotic process], in Endothelial Cells (PMID 16166447)
- [Cisplatin co-treated with NAc-Sar-Gly-Val-(d-allo-Ile)-Thr-Nva-Ile-Arg-ProNEt] results in increased apoptotic process, in Endothelial Cells (PMID 16166447)
- Cyclophosphamide promotes the reaction [NAc-Sar-Gly-Val-(d-allo-Ile)-Thr-Nva-Ile-Arg-ProNEt results in increased apoptotic process], in Endothelial Cells (PMID 16166447)
- FAS affects the reaction [Cyclophosphamide promotes the reaction [NAc-Sar-Gly-Val-(d-allo-Ile)-Thr-Nva-Ile-Arg-ProNEt results in increased apoptotic process]], in Endothelial Cells (PMID 16166447)
- NAc-Sar-Gly-Val-(d-allo-Ile)-Thr-Nva-Ile-Arg-ProNEt results in increased apoptotic process, in Endothelial Cells (PMID 16166447)
